SLIK (SAGA-like) complex
Organism: Saccharomyces cerevisiae S288C
Source: CYC2008 curated catalogue

Subunits:
1. ADA2
2. CHD1
3. GCN5
4. HFI1
5. NGG1
6. RTG2
7. SGF73
8. SPT20
9. SPT3
10. SPT7
11. TAF10
12. TAF12
13. TAF5
14. TAF6
15. TAF9
16. TRA1
17. UBP8

Method: Affinity Capture-Western,Co-purification
References: PMID 14563679